Relations between molecules in a Homo sapiens pathway from INOH.
The pairs below are inferred automatically from reactions and complexes. Any citations are for those, not for the pair itself. Where INOH names a whole class, such as kinases, every member is listed, tested or not.

Each of Phosphoenol-pyruvic acid, 2-phospho-D-glyceric acid is consumed under control of ENO1, ENO2, ENO3.
Phosphoenol-pyruvic acid is used to produce 2-phospho-D-glyceric acid.
2-phospho-D-glyceric acid is used to produce Phosphoenol-pyruvic acid.
Each of ENO1, ENO2, ENO3 controls production of 2-phospho-D-glyceric acid, Phosphoenol-pyruvic acid.

Genes (3): ENO1, ENO2, ENO3
Small molecules (2): 2-phospho-D-glyceric acid; Phosphoenol-pyruvic acid

Pathway: D-Glycerate 2-phosphate = Phosphoenol-pyruvic acid + H2O ( Citrate cycle )